MONOMER0-4210 (cpd29394) in ModelSEED biochemistry

Formed in:
- ATP + BARA-MONOMER <=> ADP + MONOMER0-4210 (rxn27731)
Consumed in:
- MONOMER0-4210 <=> PHOSPHO-BARA-ASP (rxn28780)